RHEA:71179: L-histidine(out) + L-tryptophan(in) = L-histidine(in) + L-tryptophan(out)

Left side:
- L-histidine [L-histidine zwitterion] (outside): CHEBI:57595; formula C6H9N3O2, charge 0; SMILES [NH3+][C@@H](Cc1c[nH]cn1)C(=O)[O-]
- L-tryptophan [L-tryptophan zwitterion] (inside): CHEBI:57912; formula C11H12N2O2, charge 0; SMILES [NH3+][C@@H](Cc1c[nH]c2ccccc12)C(=O)[O-]
Right side:
- L-histidine [L-histidine zwitterion] (inside): CHEBI:57595; formula C6H9N3O2, charge 0; SMILES [NH3+][C@@H](Cc1c[nH]cn1)C(=O)[O-]
- L-tryptophan [L-tryptophan zwitterion] (outside): CHEBI:57912; formula C11H12N2O2, charge 0; SMILES [NH3+][C@@H](Cc1c[nH]c2ccccc12)C(=O)[O-]
Reaction SMILES (left to right): [NH3+][C@@H](CC1=CNC=N1)C(=O)[O-].[NH3+][C@@H](CC1=CNC2=C1C=CC=C2)C(=O)[O-]>>[NH3+][C@@H](CC1=CNC=N1)C(=O)[O-].[NH3+][C@@H](CC1=CNC2=C1C=CC=C2)C(=O)[O-]
Status: approved, transport across a membrane, chemically balanced.

Enzymes curated in Swiss-Prot (4 proteins, 4 organisms):
- Homo sapiens (Human): SLC7A5, Large neutral amino acids transporter small subunit 1 (Q01650; experimental; PMID:17896864)
- Mus musculus (Mouse): Slc7a5, Large neutral amino acids transporter small subunit 1 (Q9Z127; by similarity)
- Oryctolagus cuniculus (Rabbit): SLC7A5, Large neutral amino acids transporter small subunit 1 (Q7YQK4; by similarity)
- Rattus norvegicus (Rat): Slc7a5, Large neutral amino acids transporter small subunit 1 (Q63016; by similarity)

Literature: PMID:17896864
